6-gingerol biosynthesis

1 reaction in ModelSEED biochemistry, ordered through shared intermediates.

1. S-adenosyl-L-methionine:1-(3,4-Dihydroxyphenyl)-5-hydroxy-3-decanone O-methyltransferase (rxn14199): S-Adenosyl-L-methionine + 1-(3,4-Dihydroxyphenyl)-5-hydroxy-3-decanone <=> S-Adenosyl-homocysteine + H+ + [6]-Gingerol. EC 2.1.1.-

Classes: Phenylpropanoid Derivative Biosynthesis; Secondary Metabolite Biosynthesis